Nicotinic acetylcholine receptor signaling pathway
Source: PANTHER, through Pathway Commons. Organism: Homo sapiens.
Genes (73): ACHE, ACTA1, ACTA2, ACTB, ACTBL2, ACTC1, ACTG1, ACTG2, ACTR1A, ACTR1B, BCHE, CHAT, CHRFAM7A, CHRNA1, CHRNA10, CHRNA2, CHRNA3, CHRNA4, CHRNA5, CHRNA6, CHRNA7, CHRNA9, CHRNB1, CHRNB2, CHRNB3, CHRNB4, CHRND, CHRNE, CHRNG, CTAGE15, CTAGE4, CTAGE9, MYH1, MYH10, MYH11, MYH13, MYH14, MYH15, MYH2, MYH3, MYH4, MYH6, MYH7, MYH7B, MYH8, MYH9, MYO10, MYO15A, MYO16, MYO18A, MYO18B, MYO19, MYO1A, MYO1B, MYO1C, MYO1D, MYO1E, MYO1F, MYO1G, MYO3A, MYO3B, MYO5A, MYO5B, MYO5C, MYO6, MYO7A, MYO7B, MYO9A, PLEKHH3, SLC18A3, SLC44A3, SLC5A7, SLC6A8
Small molecules (4): acetyl-CoA; calcium(2+); choline; icosanoyl group
These relations were computed from reaction records, so a cited paper may support only one of the underlying steps.

Binary relations derived from the pathway's reactions:
- choline affects SLC44A3, SLC5A7, SLC6A8.
- icosanoyl group affects CHRFAM7A, CHRNA1, CHRNA10, CHRNA2, CHRNA3, CHRNA4, CHRNA5, CHRNA6, CHRNA7, CHRNA9, CHRNB1, CHRNB2, CHRNB3, CHRNB4, CHRND, CHRNE, CHRNG, SLC18A3.
- calcium(2+) affects ACTA1, ACTA2, ACTB, ACTBL2, ACTC1, ACTG1, ACTG2, ACTR1A, ACTR1B, CTAGE15, CTAGE4, CTAGE9, MYH1, MYH13, MYH15, MYH2, MYH3, MYH4, MYH6, MYH7, MYH7B, MYH8, MYO10, MYO15A, MYO16, MYO18A, MYO18B, MYO19, MYO1A, MYO1B, MYO1C, MYO1D, MYO1E, MYO1F, MYO1G, MYO3A, MYO3B, MYO5A, MYO5B, MYO5C, MYO6, MYO7A, MYO7B, MYO9A, PLEKHH3; MYH10, MYH11, MYH14, MYH9 [PMID 2966156, 3079756, 3839510, 8702756, 9619630, 12185584 and 3 more].
- CHAT changes the state of SLC18A3 [PMID 1339386, 8071310].
- acetyl-CoA is consumed under control of CHAT.
- choline is consumed under control of CHAT [PMID 1339386, 10861222].
- icosanoyl group is consumed under control of ACHE, BCHE.
- Each of acetyl-CoA, choline is used to produce icosanoyl group.
- icosanoyl group is used to produce acetyl-CoA, choline.
- ACHE controls production of acetyl-CoA; choline [PMID 1517212, 1748670, 11053835, 11283752, 18457821].
- BCHE controls production of acetyl-CoA; choline [PMID 1748670, 11053835, 18457821].
- CHAT controls production of icosanoyl group.
- acetyl-CoA reacts with choline.
- Found in complexes with one another: ACTA1, CTAGE15.
- Found in complexes with one another: ACTA1, CTAGE4.
- Found in complexes with one another: ACTA1, CTAGE9.
- Found in complexes with one another: ACTA1, MYH1.
- Found in complexes with one another: ACTA1, MYH10.
- Found in complexes with one another: ACTA1, MYH11.
- Found in complexes with one another: ACTA1, MYH13.
- Found in complexes with one another: ACTA1, MYH14.
- Found in complexes with one another: ACTA1, MYH15.
- Found in complexes with one another: ACTA1, MYH2.
- Found in complexes with one another: ACTA1, MYH3.
- Found in complexes with one another: ACTA1, MYH4.
- Found in complexes with one another: ACTA1, MYH6.
- Found in complexes with one another: ACTA1, MYH7.
- Found in complexes with one another: ACTA1, MYH7B.
- Found in complexes with one another: ACTA1, MYH8.
- Found in complexes with one another: ACTA1, MYH9.
- Found in complexes with one another: ACTA1, MYO10.
- Found in complexes with one another: ACTA1, MYO15A.
- Found in complexes with one another: ACTA1, MYO16.
- Found in complexes with one another: ACTA1, MYO18A.
- Found in complexes with one another: ACTA1, MYO18B.
- Found in complexes with one another: ACTA1, MYO19.
- Found in complexes with one another: ACTA1, MYO1A.
- Found in complexes with one another: ACTA1, MYO1B.
- Found in complexes with one another: ACTA1, MYO1C.
- Found in complexes with one another: ACTA1, MYO1D.
- Found in complexes with one another: ACTA1, MYO1E.
- Found in complexes with one another: ACTA1, MYO1F.
- Found in complexes with one another: ACTA1, MYO1G.
- Found in complexes with one another: ACTA1, MYO3A.
- Found in complexes with one another: ACTA1, MYO3B.
- Found in complexes with one another: ACTA1, MYO5A.
- Found in complexes with one another: ACTA1, MYO5B.
- Found in complexes with one another: ACTA1, MYO5C.
- Found in complexes with one another: ACTA1, MYO6.
- Found in complexes with one another: ACTA1, MYO7A.
- Found in complexes with one another: ACTA1, MYO7B.
- Found in complexes with one another: ACTA1, MYO9A.
- Found in complexes with one another: ACTA1, PLEKHH3.
- Found in complexes with one another: ACTA2, CTAGE15.
- Found in complexes with one another: ACTA2, CTAGE4.
- Found in complexes with one another: ACTA2, CTAGE9.
- Found in complexes with one another: ACTA2, MYH1.
- Found in complexes with one another: ACTA2, MYH10.
- Found in complexes with one another: ACTA2, MYH11.
- Found in complexes with one another: ACTA2, MYH13.
- Found in complexes with one another: ACTA2, MYH14.
- Found in complexes with one another: ACTA2, MYH15.
- Found in complexes with one another: ACTA2, MYH2.
- Found in complexes with one another: ACTA2, MYH3.
- Found in complexes with one another: ACTA2, MYH4.
- Found in complexes with one another: ACTA2, MYH6.
- Found in complexes with one another: ACTA2, MYH7.
- Found in complexes with one another: ACTA2, MYH7B.
- Found in complexes with one another: ACTA2, MYH8.
- Found in complexes with one another: ACTA2, MYH9 [PMID 16606694].
- Found in complexes with one another: ACTA2, MYO10.
- Found in complexes with one another: ACTA2, MYO15A.
- Found in complexes with one another: ACTA2, MYO16.
- Found in complexes with one another: ACTA2, MYO18A.
- Found in complexes with one another: ACTA2, MYO18B.
- Found in complexes with one another: ACTA2, MYO19.
- Found in complexes with one another: ACTA2, MYO1A.
- Found in complexes with one another: ACTA2, MYO1B.
- Found in complexes with one another: ACTA2, MYO1C.
- Found in complexes with one another: ACTA2, MYO1D.
- Found in complexes with one another: ACTA2, MYO1E.
- Found in complexes with one another: ACTA2, MYO1F.
- Found in complexes with one another: ACTA2, MYO1G.
- Found in complexes with one another: ACTA2, MYO3A.
- Found in complexes with one another: ACTA2, MYO3B.
- Found in complexes with one another: ACTA2, MYO5A.
- Found in complexes with one another: ACTA2, MYO5B.
- Found in complexes with one another: ACTA2, MYO5C.
- Found in complexes with one another: ACTA2, MYO6.
- Found in complexes with one another: ACTA2, MYO7A.
- Found in complexes with one another: ACTA2, MYO7B.
- Found in complexes with one another: ACTA2, MYO9A.
- Found in complexes with one another: ACTA2, PLEKHH3.
- Found in complexes with one another: ACTB, CTAGE15.
- Found in complexes with one another: ACTB, CTAGE4.
- Found in complexes with one another: ACTB, CTAGE9.
- Found in complexes with one another: ACTB, MYH1.
- Found in complexes with one another: ACTB, MYH10 [PMID 15607978].
- Found in complexes with one another: ACTB, MYH11.
- Found in complexes with one another: ACTB, MYH13.
- Found in complexes with one another: ACTB, MYH14.
- Found in complexes with one another: ACTB, MYH15.
- Found in complexes with one another: ACTB, MYH2.
- Found in complexes with one another: ACTB, MYH3.
- Found in complexes with one another: ACTB, MYH4.
- Found in complexes with one another: ACTB, MYH6.
- Found in complexes with one another: ACTB, MYH7.
- Found in complexes with one another: ACTB, MYH7B.
- Found in complexes with one another: ACTB, MYH8.
- Found in complexes with one another: ACTB, MYH9 [PMID 17620012].
- Found in complexes with one another: ACTB, MYO10.
- Found in complexes with one another: ACTB, MYO15A.
- Found in complexes with one another: ACTB, MYO16.
- Found in complexes with one another: ACTB, MYO18A.
- Found in complexes with one another: ACTB, MYO18B.
- Found in complexes with one another: ACTB, MYO19.
- Found in complexes with one another: ACTB, MYO1A.
- Found in complexes with one another: ACTB, MYO1B.
- Found in complexes with one another: ACTB, MYO1C.
- Found in complexes with one another: ACTB, MYO1D.
- Found in complexes with one another: ACTB, MYO1E [PMID 17620012].
- Found in complexes with one another: ACTB, MYO1F.
- Found in complexes with one another: ACTB, MYO1G.
- Found in complexes with one another: ACTB, MYO3A.
- Found in complexes with one another: ACTB, MYO3B.
- Found in complexes with one another: ACTB, MYO5A.
- Found in complexes with one another: ACTB, MYO5B.
- Found in complexes with one another: ACTB, MYO5C.
- Found in complexes with one another: ACTB, MYO6.
- Found in complexes with one another: ACTB, MYO7A.
- Found in complexes with one another: ACTB, MYO7B.
- Found in complexes with one another: ACTB, MYO9A.
- Found in complexes with one another: ACTB, PLEKHH3.
- Found in complexes with one another: ACTBL2, CTAGE15.
- Found in complexes with one another: ACTBL2, CTAGE4.
- Found in complexes with one another: ACTBL2, CTAGE9.
- Found in complexes with one another: ACTBL2, MYH1.
- Found in complexes with one another: ACTBL2, MYH10.
- Found in complexes with one another: ACTBL2, MYH11.
- Found in complexes with one another: ACTBL2, MYH13.
- Found in complexes with one another: ACTBL2, MYH14.
- Found in complexes with one another: ACTBL2, MYH15.
- Found in complexes with one another: ACTBL2, MYH2.
- Found in complexes with one another: ACTBL2, MYH3.
- Found in complexes with one another: ACTBL2, MYH4.
- Found in complexes with one another: ACTBL2, MYH6.
- Found in complexes with one another: ACTBL2, MYH7.
- Found in complexes with one another: ACTBL2, MYH7B.
- Found in complexes with one another: ACTBL2, MYH8.
- Found in complexes with one another: ACTBL2, MYH9.
- Found in complexes with one another: ACTBL2, MYO10.
- Found in complexes with one another: ACTBL2, MYO15A.
- Found in complexes with one another: ACTBL2, MYO16.
- Found in complexes with one another: ACTBL2, MYO18A.
- Found in complexes with one another: ACTBL2, MYO18B.
- Found in complexes with one another: ACTBL2, MYO19.
- Found in complexes with one another: ACTBL2, MYO1A.
- Found in complexes with one another: ACTBL2, MYO1B.
- Found in complexes with one another: ACTBL2, MYO1C.
- Found in complexes with one another: ACTBL2, MYO1D.
- Found in complexes with one another: ACTBL2, MYO1E.
- Found in complexes with one another: ACTBL2, MYO1F.
- Found in complexes with one another: ACTBL2, MYO1G.
- Found in complexes with one another: ACTBL2, MYO3A.
- Found in complexes with one another: ACTBL2, MYO3B.
- Found in complexes with one another: ACTBL2, MYO5A.
- Found in complexes with one another: ACTBL2, MYO5B.
- Found in complexes with one another: ACTBL2, MYO5C.
- Found in complexes with one another: ACTBL2, MYO6.
- Found in complexes with one another: ACTBL2, MYO7A.
- Found in complexes with one another: ACTBL2, MYO7B.
- Found in complexes with one another: ACTBL2, MYO9A.
- Found in complexes with one another: ACTBL2, PLEKHH3.
- Found in complexes with one another: ACTC1, CTAGE15.
- Found in complexes with one another: ACTC1, CTAGE4.
- Found in complexes with one another: ACTC1, CTAGE9.
- Found in complexes with one another: ACTC1, MYH1.
- Found in complexes with one another: ACTC1, MYH10.
- Found in complexes with one another: ACTC1, MYH11.
- Found in complexes with one another: ACTC1, MYH13.
- Found in complexes with one another: ACTC1, MYH14.
- Found in complexes with one another: ACTC1, MYH15.
- Found in complexes with one another: ACTC1, MYH2.
- Found in complexes with one another: ACTC1, MYH3.
- Found in complexes with one another: ACTC1, MYH4.
- Found in complexes with one another: ACTC1, MYH6.
- Found in complexes with one another: ACTC1, MYH7.
- Found in complexes with one another: ACTC1, MYH7B.
- Found in complexes with one another: ACTC1, MYH8.
- Found in complexes with one another: ACTC1, MYH9.
- Found in complexes with one another: ACTC1, MYO10.
- Found in complexes with one another: ACTC1, MYO15A.
- Found in complexes with one another: ACTC1, MYO16.
- Found in complexes with one another: ACTC1, MYO18A.
- Found in complexes with one another: ACTC1, MYO18B.
- Found in complexes with one another: ACTC1, MYO19.
- Found in complexes with one another: ACTC1, MYO1A.
- Found in complexes with one another: ACTC1, MYO1B.
- Found in complexes with one another: ACTC1, MYO1C.
- Found in complexes with one another: ACTC1, MYO1D.
- Found in complexes with one another: ACTC1, MYO1E.
- Found in complexes with one another: ACTC1, MYO1F.
- Found in complexes with one another: ACTC1, MYO1G.
- Found in complexes with one another: ACTC1, MYO3A.
- Found in complexes with one another: ACTC1, MYO3B.
- Found in complexes with one another: ACTC1, MYO5A.
- Found in complexes with one another: ACTC1, MYO5B.
- Found in complexes with one another: ACTC1, MYO5C.
- Found in complexes with one another: ACTC1, MYO6.
- Found in complexes with one another: ACTC1, MYO7A.
- Found in complexes with one another: ACTC1, MYO7B.
- Found in complexes with one another: ACTC1, MYO9A.
- Found in complexes with one another: ACTC1, PLEKHH3.
- Found in complexes with one another: ACTG1, CTAGE15.
- Found in complexes with one another: ACTG1, CTAGE4.
- Found in complexes with one another: ACTG1, CTAGE9.
- Found in complexes with one another: ACTG1, MYH1.
- Found in complexes with one another: ACTG1, MYH10.
- Found in complexes with one another: ACTG1, MYH11.
- Found in complexes with one another: ACTG1, MYH13.
- Found in complexes with one another: ACTG1, MYH14.
- Found in complexes with one another: ACTG1, MYH15.
- Found in complexes with one another: ACTG1, MYH2.
- Found in complexes with one another: ACTG1, MYH3.
- Found in complexes with one another: ACTG1, MYH4.
- Found in complexes with one another: ACTG1, MYH6.
- Found in complexes with one another: ACTG1, MYH7.
- Found in complexes with one another: ACTG1, MYH7B.
- Found in complexes with one another: ACTG1, MYH8.
- Found in complexes with one another: ACTG1, MYH9.
- Found in complexes with one another: ACTG1, MYO10.
- Found in complexes with one another: ACTG1, MYO15A.
- Found in complexes with one another: ACTG1, MYO16.
- Found in complexes with one another: ACTG1, MYO18A.
- Found in complexes with one another: ACTG1, MYO18B.
- Found in complexes with one another: ACTG1, MYO19.
- Found in complexes with one another: ACTG1, MYO1A.
- Found in complexes with one another: ACTG1, MYO1B.
- Found in complexes with one another: ACTG1, MYO1C.
- Found in complexes with one another: ACTG1, MYO1D.
- Found in complexes with one another: ACTG1, MYO1E.
- Found in complexes with one another: ACTG1, MYO1F.
- Found in complexes with one another: ACTG1, MYO1G.
- Found in complexes with one another: ACTG1, MYO3A.
- Found in complexes with one another: ACTG1, MYO3B.
- Found in complexes with one another: ACTG1, MYO5A.
- Found in complexes with one another: ACTG1, MYO5B.
- Found in complexes with one another: ACTG1, MYO5C.
- Found in complexes with one another: ACTG1, MYO6.
- Found in complexes with one another: ACTG1, MYO7A.
- Found in complexes with one another: ACTG1, MYO7B.
- Found in complexes with one another: ACTG1, MYO9A.
- Found in complexes with one another: ACTG1, PLEKHH3.
- Found in complexes with one another: ACTG2, CTAGE15.
- Found in complexes with one another: ACTG2, CTAGE4.
- Found in complexes with one another: ACTG2, CTAGE9.
- Found in complexes with one another: ACTG2, MYH1.
- Found in complexes with one another: ACTG2, MYH10.
- Found in complexes with one another: ACTG2, MYH11.
- Found in complexes with one another: ACTG2, MYH13.
- Found in complexes with one another: ACTG2, MYH14.
- Found in complexes with one another: ACTG2, MYH15.
- Found in complexes with one another: ACTG2, MYH2.
- Found in complexes with one another: ACTG2, MYH3.
- Found in complexes with one another: ACTG2, MYH4.
- Found in complexes with one another: ACTG2, MYH6.
- Found in complexes with one another: ACTG2, MYH7.
- Found in complexes with one another: ACTG2, MYH7B.
- Found in complexes with one another: ACTG2, MYH8.
- Found in complexes with one another: ACTG2, MYH9.
- Found in complexes with one another: ACTG2, MYO10.
- Found in complexes with one another: ACTG2, MYO15A.
- Found in complexes with one another: ACTG2, MYO16.
- Found in complexes with one another: ACTG2, MYO18A.
- Found in complexes with one another: ACTG2, MYO18B.
- Found in complexes with one another: ACTG2, MYO19.
- Found in complexes with one another: ACTG2, MYO1A.
- Found in complexes with one another: ACTG2, MYO1B.
- Found in complexes with one another: ACTG2, MYO1C.
- Found in complexes with one another: ACTG2, MYO1D.
- Found in complexes with one another: ACTG2, MYO1E.
- Found in complexes with one another: ACTG2, MYO1F.
- Found in complexes with one another: ACTG2, MYO1G.
- Found in complexes with one another: ACTG2, MYO3A.
- Found in complexes with one another: ACTG2, MYO3B.
- Found in complexes with one another: ACTG2, MYO5A.
- Found in complexes with one another: ACTG2, MYO5B.
- Found in complexes with one another: ACTG2, MYO5C.
- Found in complexes with one another: ACTG2, MYO6.
- Found in complexes with one another: ACTG2, MYO7A.
- Found in complexes with one another: ACTG2, MYO7B.
- Found in complexes with one another: ACTG2, MYO9A.
- Found in complexes with one another: ACTG2, PLEKHH3.
- Found in complexes with one another: ACTR1A, CTAGE15.
- Found in complexes with one another: ACTR1A, CTAGE4.
- Found in complexes with one another: ACTR1A, CTAGE9.
- Found in complexes with one another: ACTR1A, MYH1.
- Found in complexes with one another: ACTR1A, MYH10.
- Found in complexes with one another: ACTR1A, MYH11.
- Found in complexes with one another: ACTR1A, MYH13.
- Found in complexes with one another: ACTR1A, MYH14.
- Found in complexes with one another: ACTR1A, MYH15.
- Found in complexes with one another: ACTR1A, MYH2.
- Found in complexes with one another: ACTR1A, MYH3.
- Found in complexes with one another: ACTR1A, MYH4.
- Found in complexes with one another: ACTR1A, MYH6.
- Found in complexes with one another: ACTR1A, MYH7.
- Found in complexes with one another: ACTR1A, MYH7B.
- Found in complexes with one another: ACTR1A, MYH8.
- Found in complexes with one another: ACTR1A, MYH9.
- Found in complexes with one another: ACTR1A, MYO10.
- Found in complexes with one another: ACTR1A, MYO15A.
- Found in complexes with one another: ACTR1A, MYO16.
- Found in complexes with one another: ACTR1A, MYO18A.
- Found in complexes with one another: ACTR1A, MYO18B.
- Found in complexes with one another: ACTR1A, MYO19.
- Found in complexes with one another: ACTR1A, MYO1A.
- Found in complexes with one another: ACTR1A, MYO1B.
- Found in complexes with one another: ACTR1A, MYO1C.
- Found in complexes with one another: ACTR1A, MYO1D.
- Found in complexes with one another: ACTR1A, MYO1E.
- Found in complexes with one another: ACTR1A, MYO1F.
- Found in complexes with one another: ACTR1A, MYO1G.
- Found in complexes with one another: ACTR1A, MYO3A.
- Found in complexes with one another: ACTR1A, MYO3B.
- Found in complexes with one another: ACTR1A, MYO5A.
- Found in complexes with one another: ACTR1A, MYO5B.
- Found in complexes with one another: ACTR1A, MYO5C.
- Found in complexes with one another: ACTR1A, MYO6.
- Found in complexes with one another: ACTR1A, MYO7A.
- Found in complexes with one another: ACTR1A, MYO7B.
- Found in complexes with one another: ACTR1A, MYO9A.
- Found in complexes with one another: ACTR1A, PLEKHH3.
- Found in complexes with one another: ACTR1B, CTAGE15.
- Found in complexes with one another: ACTR1B, CTAGE4.
- Found in complexes with one another: ACTR1B, CTAGE9.
- Found in complexes with one another: ACTR1B, MYH1.
- Found in complexes with one another: ACTR1B, MYH10.
- Found in complexes with one another: ACTR1B, MYH11.
- Found in complexes with one another: ACTR1B, MYH13.
- Found in complexes with one another: ACTR1B, MYH14.
- Found in complexes with one another: ACTR1B, MYH15.
- Found in complexes with one another: ACTR1B, MYH2.
- Found in complexes with one another: ACTR1B, MYH3.
- Found in complexes with one another: ACTR1B, MYH4.
- Found in complexes with one another: ACTR1B, MYH6.
- Found in complexes with one another: ACTR1B, MYH7.
- Found in complexes with one another: ACTR1B, MYH7B.
- Found in complexes with one another: ACTR1B, MYH8.
- Found in complexes with one another: ACTR1B, MYH9.
- Found in complexes with one another: ACTR1B, MYO10.
- Found in complexes with one another: ACTR1B, MYO15A.
- Found in complexes with one another: ACTR1B, MYO16.
- Found in complexes with one another: ACTR1B, MYO18A.
- Found in complexes with one another: ACTR1B, MYO18B.
- Found in complexes with one another: ACTR1B, MYO19.
- Found in complexes with one another: ACTR1B, MYO1A.
- Found in complexes with one another: ACTR1B, MYO1B.
- Found in complexes with one another: ACTR1B, MYO1C.
- Found in complexes with one another: ACTR1B, MYO1D.
- Found in complexes with one another: ACTR1B, MYO1E.
- Found in complexes with one another: ACTR1B, MYO1F.
- Found in complexes with one another: ACTR1B, MYO1G.
- Found in complexes with one another: ACTR1B, MYO3A.
- Found in complexes with one another: ACTR1B, MYO3B.
- Found in complexes with one another: ACTR1B, MYO5A.
- Found in complexes with one another: ACTR1B, MYO5B.
- Found in complexes with one another: ACTR1B, MYO5C.
- Found in complexes with one another: ACTR1B, MYO6.
- Found in complexes with one another: ACTR1B, MYO7A.
- Found in complexes with one another: ACTR1B, MYO7B.
- Found in complexes with one another: ACTR1B, MYO9A.
- Found in complexes with one another: ACTR1B, PLEKHH3.
- Found in complexes with one another: CHRNB1, CHRND, CHRNG.
- Found in complexes with one another: CHRNB2, CHRND, CHRNG.
- Found in complexes with one another: CHRNB4, CHRND, CHRNG.